HDAC4 (Homo sapiens): relations recorded in Comparative Toxicogenomics Database
Pathway Commons computed the links between genes from records about chemicals. Many just mean that two genes share a chemical or a treatment in the cited papers.

HDAC4 changes the state of SP3 [PMID 25068794].
HDAC4 controls expression of GSN [PMID 16051668]; IRF1.
HDAC4 has its expression controlled by ESR2 [PMID 20404318]; NOG [PMID 27188386].
HDAC4 has its state changed by CA1 [PMID 16439135, 23720494]; EGF [PMID 1502195, 16439135]; HSPA1B [PMID 16439135, 16513158]; IFNA1 [PMID 16005709, 16439135]; IFNA13 [PMID 16005709, 16439135]; IFNG [PMID 16439135, 19306086]; IL1A [PMID 1502195, 9278552, 16439135]; IL1B [PMID 1502195, 16439135]; IL6 [PMID 16439135, 16513158, 20471814, 21333594]; LEP [PMID 10965932, 16439135]; MCOLN1 [PMID 16439135, 20864526]; MIR182 [PMID 16439135, 22045813]; MIR183 [PMID 16439135, 22045813]; MIR96 [PMID 16439135, 22045813]; NBDY [PMID 16439135, 23720494]; NGB [PMID 16439135, 19154338]; PPCDC [PMID 16439135, 23720494]; PSEN1 [PMID 16439135, 21239495]; SLC11A2 [PMID 16439135, 19306086]; SLC30A1 [PMID 16439135, 18615482]; SLC30A2 [PMID 16439135, 17065149, 17126599, 17349999, 19494234, 19496757]; SLC30A3 [PMID 16439135, 17349999]; SLC30A5 [PMID 16439135, 17234632]; SLC30A8 [PMID 16439135, 16984975]; SLC39A1 [PMID 11301334, 12888280, 14525987, 15322118, 16439135, 17126599 and 1 more].
HDAC4 has its state changed by SLC39A4 [PMID 12801924, 14709598, 15322118, 16439135, 17126599, 17202136]; SLC39A6 [PMID 12839489, 16439135, 17126599, 18272141]; SLC39A8 [PMID 16439135, 18390834]; TNF [PMID 7532385, 16439135, 16513158, 19306086]; TRPM7 [PMID 16439135, 30770447]; TRPV5 [PMID 16439135, 23968883]; TRPV6 [PMID 16439135, 21146870].
HDAC4 is affected by 17beta-estradiol [PMID 20404318, 31614463, 32030086]; 5-fluorouracil [PMID 16557594]; Aflatoxin B2 alpha [PMID 30157460]; Arsenic [PMID 25304211]; Arsenic Trioxide [PMID 22521957]; Chlamydocin [PMID 16439135]; FR900359 [PMID 37730182]; MC1568 [PMID 27660204]; N(alpha)-methyl-L-tryptophan [PMID 31054353]; O-methyleugenol [PMID 32234424]; Zinc deficiency; acetylsalicylic acid [PMID 15928584]; acrylamide [PMID 32763439]; aflatoxin B1 [PMID 21641981, 30157460]; all-trans-retinoic acid [PMID 33167477]; aristolochic acid A [PMID 33212167]; benzene [PMID 33064461]; benzo[a]pyrene [PMID 19770486, 20064835, 20106945, 21632981, 21714911, 22316170 and 3 more]; benzo[a]pyrene diol epoxide I [PMID 26238291]; benzo[e]pyrene [PMID 30157460]; bis(2-ethylhexyl) phthalate [PMID 25068794]; bisphenol A [PMID 29027980, 30818116, 31601247, 32030086, 37581432]; bortezomib [PMID 17659339]; caffeine [PMID 35688186]; cisplatin [PMID 19561079].
HDAC4 is affected by curcumin [PMID 26409325]; cyclosporin A [PMID 25562108]; dexamethasone [PMID 19022236]; dicrotophos [PMID 28302478]; dorsomorphin [PMID 27188386]; endosulfan [PMID 29054638]; ethyl methanesulfonate [PMID 23649840]; formaldehyde [PMID 23649840]; fulvestrant [PMID 31601247]; manganese(II) chloride [PMID 29155171]; methapyrilene [PMID 30157460]; methyl methanesulfonate [PMID 23649840]; methylarsonous acid [PMID 23891734]; methylmercury chloride [PMID 28001369]; ozone [PMID 35430440]; pesticide [PMID 30248838]; phenylmercury acetate [PMID 26272509, 27188386]; quercetin [PMID 20596804]; silver molecular entity [PMID 29703973]; sunitinib [PMID 31533062]; thimerosal [PMID 27660204]; trichostatin A [PMID 22723015, 24935251, 26272509, 27188386]; valproic acid [PMID 26272509, 27188386, 28001369, 29154799]; vorinostat [PMID 23891734].